MIR1282 (Homo sapiens): relations recorded in Comparative Toxicogenomics Database

MIR1282 is affected by Arsenic [PMID 31359311]; cisplatin [PMID 27392435]; decabromodiphenyl ether [PMID 34166751]; sodium arsenite [PMID 34032870].